UDP-sugars interconversion

Source: MetaCyc pathway diagram

Processes:
1. UDP-α-D-galactose <=> UDP-α-D-glucose
   catalysed by: UDP-glucose 4-epimerase; GalE; GalE (needs or is activated by NAD+) (inhibited by P1-uridyl-P2-methyl diphosphate, p-(bromoacetamido)phenyl uridyl pyrophosphate, uridine-5'-diphosphate bromoacetol, uridine-5'-diphosphate chloroacetol, P1-uridyl-P2-phenyl diphosphate, UDP-6-deoxy-α-D-galactose, 8-anilinonaphthalenesulfonate, UMP); Rv3634c; UDP-glucose 4-epimerase (needs or is activated by NAD+) (inhibited by UDP-N-acetyl-α-D-glucosamine, UDP-α-D-xylose, UDP-α-D-glucuronate, NADPH, UDP-L-arabinose, NADH, UDP); UDP-galactose 4-epimerase; UDP-galactose 4-epimerase (needs or is activated by NAD+) (inhibited by NADH); UgeA [cytoplasm]
2. H2O + 2 NAD+ + UDP-α-D-glucose => 2 NADH + 3 H+ + UDP-α-D-glucuronate
   catalysed by: TuaD; UDP-glucose dehydrogenase; Ugd; Ugd (needs or is activated by NADH); AglM; UDP-glucose dehydrogenase (inhibited by UDP-α-D-glucuronate, UDP-α-D-xylose, p-chloromercuribenzoate, NADH); UDPGDH
3. UDP-α-D-galacturonate <=> UDP-α-D-glucuronate
   catalysed by: UDP-D-glucuronic acid 4-epimerase (inhibited by potassium chloride, UDP-α-D-xylose, UDP, UDP-L-arabinose, sodium chloride); Gla (needs or is activated by NAD+) (inhibited by UDP-α-D-galactose, UDP-α-D-glucose, UTP, UDP, UDP-α-D-xylose)
4. H+ + UDP-α-D-glucuronate => UDP-α-D-xylose + CO2
   catalysed by: UDP-xylose synthase 1; UDP-glucuronate decarboxylase (inhibited by Mn2+, UDP-α-D-xylose, UTP, dTDP, Ca2+, dTTP); UDP-glucuronate decarboxylase; UDP-glucuronate decarboxylase (needs or is activated by dTMP [Golgi membrane]) (inhibited by UTP [Golgi membrane], UDP-α-D-xylose [Golgi membrane], dTTP [Golgi membrane], UDP [Golgi membrane]); UDP-glucuronate decarboxylase [membrane]; UDP-D-xylose synthase / UDP-D-apiose synthase (inhibited by NADH, UDP, UDP-α-D-glucose, 2-mercaptoethanol, UDP-α-D-xylose, UTP); UDP-D-apiose synthase / UDP-D-xylose synthase (needs or is activated by NAD+) (inhibited by potassium chloride, ammonium sulfate, UDP, Mg2+, NADH, ammonium chloride, UDP-α-D-xylose, UDP-α-D-galacturonate)
5. UDP-α-D-xylose <=> UDP-β-L-arabinopyranose
   catalysed by: Uxe; UDP-D-xylose 4-epimerase (inhibited by p-chloromercuriphenylsulfonate); UDP-D-xylose 4-epimerase [Golgi cisterna]
6. UDP-α-D-glucose => UDP-4-dehydro-6-deoxy-α-D-glucose + H2O
   catalysed by: AT3G14790.1; UDP-glucose 4,6-dehydratase (needs or is activated by NAD+) (inhibited by UTP, UDP, UDP-β-L-rhamnose); At1g53500; trifunctional UDP-glucose 4,6-dehydratase/UDP-4-dehydro-6-deoxy-D-glucose 3,5-epimerase/UDP-4-dehydro-L-rhamnose-reductase RHM1 (inhibited by UDP-α-D-xylose, UDP-β-L-rhamnose)
7. UDP-4-dehydro-6-deoxy-α-D-glucose <=> UDP-4-dehydro-β-L-rhamnose
   catalysed by: At1g53500; AT3G14790.1; trifunctional UDP-glucose 4,6-dehydratase/UDP-4-dehydro-6-deoxy-D-glucose 3,5-epimerase/UDP-4-dehydro-L-rhamnose-reductase RHM1
8. UDP-4-dehydro-β-L-rhamnose + NADPH + H+ => NADP+ + UDP-β-L-rhamnose
9. H+ + UDP-α-D-glucuronate => CO2 + UDP-D-apiose
   catalysed by: UDP-D-apiose synthase / UDP-D-xylose synthase (needs or is activated by NAD+) (inhibited by ammonium sulfate, Mg2+, NADH, potassium chloride, UDP-α-D-xylose, ammonium chloride, UDP, UDP-α-D-galacturonate); UDP-D-xylose synthase / UDP-D-apiose synthase (inhibited by UDP-α-D-xylose, UTP, NADH, UDP-α-D-glucose, 2-mercaptoethanol, UDP)

Identifier: PWY-5114
